Possible Homo sapiens genes, matched automatically to the figure's text: ROS1, OXCT1, LDHA, GOT2

Caption: The metabolic pathways responsible for the acidification of the GBM microenvironment. GBM growth is dependent on glucose carbons for biomass synthesis through glycolysis and glutamine carbons for ATP synthesis through glutaminolysis. The glutamine nitrogen is necessary for protein and nucleic acid synthesis. The waste products of the glycolytic and the glutaminolysis pathways (lactic acid, glutamic acid, and succinic acid) will acidify the GBM microenvironment. The oxygen consumption is linked to ROS production, not to ATP synthesis. Excessive ROS produce somatic mutations and further increase inflammation and acidification of the microenvironment (, , , ). A calorie restricted KD will reduce glucose availability for glycolysis while also interfering with the glutaminolysis pathway (). Glutamine-driven mSLP in the glutaminolysis pathway is a major source of ATP synthesis for GBM cells (, ). The glutaminolysis pathway (red) becomes dominant in tumor cells with inefficient OxPhos and that express the dimeric PKM2 isoform. PKM2 is expressed in GBM and produces less ATP through glycolysis than does the PKM1 isoform (, , , ). The elevation of ketone bodies (D-β-hydroxybutyrate and acetoacetate) through KD will indirectly reduce ATP synthesis through the succinate CoA ligase (SUCL) reaction by diverting CoA from succinate to acetoacetate. The IDH1 mutation could reduce ATP synthesis through mSLP by increasing synthesis of 2-hydroxyglutarate that is derived from α-ketoglutarate and thus reduce the succinyl CoA substrate for the SUCL reaction (, , ). Besides its potential effect in reducing glutaminolysis, 2-hydroxyglutarate can also target multiple HIF1α-responsive genes and enzymes in the glycolysis pathway thus limiting synthesis of metabolites and one-carbon metabolism needed for rapid tumor growth (, , , ). The down regulation of Hif1-α-regulated lactate dehydrogenase A (LDHA), through the action of both the KD and the IDH1 mutation, will reduce extracellular lactate levels thus further reducing microenvironment inflammation, acidification, and tumor cell invasion. Hence, the simultaneous inhibition of glycolysis and glutaminolysis through the synergistic effects KMT and the IDH1 mutation will reduce the majority of signaling pathways necessary for rapid GBM growth and acidification of the microenvironment. BDH, β-hydroxybutyrate dehydrogenase; FAD, flavin adenine dinucleotide; GLSc, glutaminase cytosolic; GLSm, glutaminase mitochondrial; GLUD, glutamate dehydrogenase; GOT2, aspartate aminotransferase; KGDHC, α-ketoglutarate dehydrogenase complex; LDHA, lactate dehydrogenase A; NME, nucleoside diphosphate kinase; OXCT1, succinyl-CoA:3-ketoacid coenzyme A transferase 1; PC, pyruvate carboxylase; PDH, pyruvate dehydrogenase; PEP, phosphoenolpyruvate; PKM2, pyruvate kinase M2; SDH, succinate dehydrogenase; SUCL, succinate-CoA ligase. KMT, Ketogenic metabolic therapy. Reprinted with modifications from ().
Paper: Metabolic management of microenvironment acidity in glioblastoma. Thomas N. Seyfried, et al. Front Oncol. 2022;12:968351. PMC9428719, F7
Pathway figure: Metabolic management of microenvironment acidity in glioblastoma
